Target: CSN1S1
Organism: Homo sapiens
Identifier: P47710
Protein name: Alpha-S1-casein

Regulation collected from pathway and interaction resources:
DUSP3 (Dual specificity protein phosphatase 3) acts on CSN1S1 [DEPOD; PMID 1281549]
STK4 (Serine/threonine-protein kinase 4) acts on CSN1S1 [HPRD, PhosphoPoint; PMID 7665586]
TTBK1 (Tau-tubulin kinase 1) acts on CSN1S1 [HPRD, PhosphoPoint; PMID 7556643]
Signalling regulators without a cited paper, each activates CSN1S1: AFM, EPB41 [Wang]
Signalling regulators without a cited paper, each acts on CSN1S1: ATM [SPIKE]; CLK1, TLK1 [PhosphoPoint]
STAT5A (Signal transducer and activator of transcription 5A) induces transcription of CSN1S1 [ExTRI, TFactS; PMID 15778982, 16293640, 17170087]
STAT5B (Signal transducer and activator of transcription 5B) induces transcription of CSN1S1 [TFactS; PMID 16293640]
hsa-miR-380-3p;hsa-miR-380 targets the mRNA of CSN1S1 [miRTarBase; PMID 37170511]
Binding partners, no direction known: TOLLIP [SPIKE; PMID 20936779]

Intercellular roles and location: ecm, extracellular, secreted